A KEGG ortholog group

[Pathways]
* Two-component system (map02020)

[Functional classification]
* KEGG Orthology (KO) > Brite Hierarchies > Protein families: genetic information processing > Transcription machinery
* Transcription machinery > Prokaryotic type > Bacterial type > RNA polymerase > Sigma factors

Name of this ortholog: RNA polymerase sigma-19 factor, ECF subfamily
KEGG ortholog K23514
Symbol: fecI, prhI

[Genes in model organisms]
* Escherichia coli K-12 MG1655: fecI
* Pseudomonas aeruginosa PAO1: PA0472, femI, PA2050, foxI, PA3899

[Cross-references]
* COG: COG1595
* GO: 0016987

[References]
* Angerer A et al. Transcriptional regulation of ferric citrate transport in Escherichia coli K-12. Fecl belongs to a new subfamily of sigma 70-type factors that respond to extracytoplasmic stimuli. Mol Microbiol 18:163-74 (1995) PMID:8596456
